MNXR201138: reaction in the MetaNetX namespace

Reaction: adenosine 3',5'-bisphosphate (MNXM1103458) + 16alpha,17beta-estriol 17-O-(3-sulfo-beta-D-glucuronate) (MNXM1372839) + H(+) (MNXM1) = 3'-phosphoadenylyl sulfate (MNXM1104555) + 16alpha,17beta-estriol 17-O-(beta-D-glucuronate) (MNXM33558)
Mass and charge balanced.
Compounds:
- adenosine 3',5'-bisphosphate (MNXM1103458; chebi:58343), C10H11N5O10P2, charge -4, SMILES NC1=NC=NC2=C1N=CN2[C@@H]1O[C@H](COP(=O)([O-])[O-])[C@@H](OP(=O)([O-])[O-])[C@H]1O
- 16alpha,17beta-estriol 17-O-(3-sulfo-beta-D-glucuronate) (MNXM1372839; chebi:178099), C24H30O12S, charge -2, SMILES C[C@]12CC[C@@H]3C4=C(C=C(O)C=C4)CC[C@H]3[C@@H]1C[C@@H](O)[C@@H]2O[C@@H]1O[C@H](C(=O)[O-])[C@@H](O)[C@H](OS(=O)(=O)[O-])[C@H]1O
- H(+) (MNXM1; mnx:PROTON), H, charge 1, SMILES [H+]
- 3'-phosphoadenylyl sulfate (MNXM1104555; chebi:58339), C10H11N5O13P2S, charge -4, SMILES NC1=NC=NC2=C1N=CN2[C@@H]1O[C@H](COP(=O)([O-])OS(=O)(=O)[O-])[C@@H](OP(=O)([O-])[O-])[C@H]1O
- 16alpha,17beta-estriol 17-O-(beta-D-glucuronate) (MNXM33558; chebi:178100), C24H31O9, charge -1, SMILES C[C@]12CC[C@@H]3C4=C(C=C(O)C=C4)CC[C@H]3[C@@H]1C[C@@H](O)[C@@H]2O[C@@H]1O[C@H](C(=O)[O-])[C@@H](O)[C@H](O)[C@H]1O

The same reaction in each source database:
- Rhea 68700: 16alpha,17beta-estriol 17-O-(beta-D-glucuronate) + 3'-phosphoadenylyl sulfate = 16alpha,17beta-estriol 17-O-(3-sulfo-beta-D-glucuronate) + adenosine 3',5'-bisphosphate + H(+)
